Pathway figure: Celebrating 20 Years of Genetic Discoveries in Legume Nodulation and Symbiotic Nitrogen Fixation
Paper: Celebrating 20 Years of Genetic Discoveries in Legume Nodulation and Symbiotic Nitrogen Fixation. Sonali Roy, et al. Plant Cell. 2020 Jan;32(1):15-41. PMC6961631, F7
Text mining of the figure suggests these Homo sapiens genes: CDC42EP1, TCL1B

Caption: Autoregulation of Nodulation.Upon perception of rhizobia, the activation of cytokinin signaling results in increased expression of the genes encoding CLE12 and CLE13 peptides (1), which are then modified with arabinose residues by the RDN1 enzyme (2) and transported through the xylem to the shoot (3). Perception of the peptides in the shoot requires the receptor kinase SUNN, CLV2 receptor-like protein, and CRN pseudo-kinase (4). A second pathway involving the CRA2 receptor also controls nodule number by responding to a CEP peptide. Receptors in the shoot increase auxin and cytokinin transport to the root and the transport of miR2111(5), which affects TML expression (6).
